Organism: Homo sapiens
Cofactors: Pyridoxal 5'-phosphate
EC: 2.6.1.39; 2.6.1.7
Copies in the complex: 2

Function:
Transaminase with broad substrate specificity. Has transaminase activity towards aminoadipate, kynurenine, methionine and glutamate. Shows activity also towards tryptophan, aspartate and hydroxykynurenine. Accepts a variety of oxo-acids as amino-group acceptors, with a preference for 2-oxoglutarate, 2-oxocaproic acid, phenylpyruvate and alpha-oxo-gamma-methiol butyric acid. Can also use glyoxylate as amino-group acceptor (in vitro).

Reactions catalysed:
Aminoadipic acid + Oxoglutaric acid <=> Oxoadipic acid + L-Glutamic acid
L-Kynurenine + Oxoglutaric acid => 4-(2-Aminophenyl)-2,4-dioxobutanoic acid + L-Glutamic acid
L-3-Hydroxykynurenine + Oxoglutaric acid => 4-(2-Amino-3-hydroxyphenyl)-2,4-dioxobutanoic acid + L-Glutamic acid

Enzyme or complex: Kynurenine/alpha-aminoadipate aminotransferase, mitochondrial (AADAT, UniProt Q8N5Z0)